HOXB6 (homeobox B6)
Signalling relations curated in SPIKE. Organism: Homo sapiens.

Upstream: ATM regulates (effect not stated) HOXB6 by phosphorylation [Matsuoka 2007, PMID 17525332]
Interacts with: SAT1 (IP) [PMID 16189514]; KRT15 (IP) [PMID 16189514]; PKNOX1 (IP) [PMID 16189514]; PLSCR1 (IP) [PMID 16189514, 16713569]